Differential gene expression in M
Carbon-dependent control of electron transfer and central carbon pathway genes for methane biosynthesis in the Archaean, Methanosarcina acetivorans strain C2A. Lars Rohlin, et al. BMC Microbiol. 2010;10:62-62. PMC2838876, Figure 8

Overview of differential gene expression in M. acetivorans in response to methanol versus acetate utilization. A boxed number indicates the fold-increase in mRNA levels seen for the indicated gene(s) during acetate versus methanol growth conditions. A circled number indicates the fold-increase in mRNA levels during methanol versus acetate growth conditions. All data are from this study except for the mcr, mtr, mer, mtd, mch, and ftr gene ratio data derived from a prior microarray study []. The genes/enzymes are: ack, acetate kinase; pta, phosphotransacetylase; cdh, carbon monoxide dehydrogenase; MT1, mtaB2 methyl transferase 1; MT2, mtaA, methyltransferase 2; mcr, methylcoenzyme M reductase; mtr, methyl -H4 MPT:HSCoM methyltransferase; mer, methylene -H4 MPT reductase; hmd, methylene -H4 MPT dehydrogenase; mch, methenyl -H4 MPT cyclohydrolyase; ftr, formyl MFR:H4MPT formyl transferase; fmd, formyl methanofuran dehydrogenase Mo-type; fwd, formyl methanofuran dehydrogenase W-type; fpo, F420 H2 dehydrogenase; hdr, heterodisulfide reductase; rnf, Rnf-type complex; mrp, Mrp-type complex. The control gene was MA3998. Methanophenazine is represented by MPH. The proposed acetate transporter protein is indicated by AceP while the unknown transporter(s) for one carbon compounds is indicated by a question mark.
